Pathway figure: TGFB signaling pathway
Paper: The timing of TGF-β inhibition affects the generation of antigen-specific CD8+ T Cells. Jon G Quatromoni, et al. BMC Immunol. 2013;14:30-30. PMC3725164, F1
Possible Homo sapiens genes, matched automatically to the figure's text: SMAD2, SMAD3, SKI
Possible Mus musculus genes, matched automatically to the figure's text: Smad2, Smad3, Ht, Ski, Tgfbr2

Caption: TGF-β signaling pathway. Panel A: unimpeded TGF-β signaling pathway: 1. Ligand binding induces TGF-β receptor type II (TGF-βRII) dimerization. 2. TGF-β type I (TGF-βRI) receptor recruitment. 3. TGF-βRI phosphorylation and activation. 4. SMAD phosphorylation by TGF-βRI. 5. Co-SMAD4 binding. 7. Translocation to the nucleus to activate or repress target genes. Panel B: sTGF-βR-mediated inhibition of TGF-β signaling. 1. Ligand does not bind TGF-βRII. 2. TGF-βRI is not recruited, phosphorylated, and activated. 3. Downstream effect is inhibition of TGF-βRII mediated phosphorylation of SMAD proteins.
